Relations of Homo sapiens SMAD6 in Comparative Toxicogenomics Database, through Pathway Commons
Pathway Commons computed the links between genes from records about chemicals. Many just mean that two genes share a chemical or a treatment in the cited papers.

SMAD6 has its expression controlled by BMP4; TGFB1 [PMID 30165855].
SMAD6 is affected by (-)-epigallocatechin 3-gallate [PMID 22079256]; 17alpha-ethynylestradiol [PMID 20170705]; 17beta-estradiol [PMID 30165855]; 2,2',5,5'-tetrachlorobiphenyl [PMID 36804509]; Arsenic Trioxide [PMID 20458559]; CGP 52608 [PMID 28238834]; N(alpha)-methyl-L-tryptophan [PMID 31054353]; Zinc deficiency [PMID 18356318]; aflatoxin B1 [PMID 27153756, 30157460]; all-trans-retinoic acid [PMID 21934132]; aristolochic acid A [PMID 33212167]; benzo[a]pyrene [PMID 35870112]; benzo[e]pyrene [PMID 30157460]; beta-naphthoflavone [PMID 32858204]; bisphenol A [PMID 20170705, 25181051, 29275510, 32156529]; bucladesine [PMID 20522807]; calcitriol [PMID 16002434]; chromium(6+) [PMID 30690063]; cisplatin [PMID 27392435]; crocidolite asbestos [PMID 23634900]; cyclosporin A [PMID 27989131]; cytarabine [PMID 21198554]; galangin [PMID 25268046]; geraniol [PMID 27683099]; iloprost [PMID 20522807].
SMAD6 is affected by iron dichloride [PMID 35984750]; iron molecular entity [PMID 28483490]; methapyrilene [PMID 30157460]; methotrexate [PMID 24449571]; methylmercury chloride [PMID 23179753]; mono(2-ethylhexyl) phthalate [PMID 36695872]; potassium chromate [PMID 22079256, 22714537]; progesterone [PMID 21795739]; sodium arsenite [PMID 12016162, 16966095, 28595984, 34032870]; succimer [PMID 26378955]; sunitinib [PMID 31533062]; temozolomide [PMID 31758290]; thapsigargin [PMID 29453283]; trichostatin A [PMID 24935251]; triclosan [PMID 30510588]; tunicamycin [PMID 29453283]; valproic acid [PMID 24935251, 28001369, 29154799].
SMAD6 is in a complex with RORA.